TRIM48 promotes ASK1 activation and cell death through ubiquitination of PRMT1 (Human)
GO-CAM causal activity model. Organism: Homo sapiens.

Activities:
1. ubiquitin protein ligase activity, enabled by TRIM48 [direct assay: PMID 29186683]
   input: PRMT1 [PMID 29186683]
   occurs in: cytoplasm [PMID 29186683]
   part of: proteasome-mediated ubiquitin-dependent protein catabolic process [PMID 29186683]
   directly negatively regulates (-) step 2 (PRMT1 N-methyltransferase activity) [direct assay: PMID 29186683]

2. N-methyltransferase activity, enabled by PRMT1 [direct assay: PMID 18657504]
   input: MAP3K5 [PMID 29186683]
   occurs in: cytoplasm [PMID 26876602]
   part of: negative regulation of apoptotic process [PMID 29186683]
   directly negatively regulates (-) step 3 (MAP3K5 MAP kinase kinase kinase activity) [direct assay: PMID 18657504]

3. MAP kinase kinase kinase activity, enabled by MAP3K5 [direct assay: PMID 15983381]
   occurs in: cytoplasm [PMID 26095851]
   part of: apoptotic signaling pathway [PMID 20674765]

Gene products: MAP3K5, PRMT1, TRIM48